Organism: Escherichia coli K-12 MG1655
Location: Cell inner membrane; Multi-pass membrane protein
General function: Involved in transmembrane transport
Specific function: Involved in the efflux of sugars. The physiological role may be the detoxification of non-metabolizable sugar analogs. Can transport IPTG, lactose and glucose. Has broad substrate specificity, with preferences for glucosides or galactosides with alkyl or aryl substituents

## Metabolites
alpha-D-Glucose; alpha-Lactose; beta-D-Galactose; D-Glucose; Hydrogen ion; Uridine diphosphategalactose

## Gene Ontology
Component: cell part; integral to membrane; intrinsic to membrane; membrane part
Function: cation transmembrane transporter activity; cation:sugar symporter activity; ion transmembrane transporter activity; solute:cation symporter activity; substrate-specific transmembrane transporter activity; sugar efflux transmembrane transporter activity; sugar:hydrogen symporter activity; transmembrane transporter activity; transporter activity
Process: carbohydrate transport; establishment of localization; transmembrane transport; transport

## References
PMID 9278503, PMID 15919996, PMID 16738553, PMID 10209755, PMID 10438463, PMID 16397293, PMID 1630901

Protein: Sugar efflux transporter A (setA, b0070, UniProt P31675)